Pathway figure: Rogue proliferation versus restorative protection: Where do we draw the line for Wnt and Forkhead signaling?
Paper: Rogue proliferation versus restorative protection: Where do we draw the line for Wnt and Forkhead signaling?. Kenneth Maiese, et al. Expert Opin Ther Targets. ;12(7):905-916. PMC2570709, F1

Caption: A representative schematic for the pathways is shown. The canonical Wnt signaling pathway is referred to as the Wnt/β-catenin pathway since it can regulate β-catenin. All Wnt signaling pathways are initiated by interaction of Wnt proteins with Frizzled (FZD) receptors. Once Wnt protein binds to the FZD receptor and the co-receptor low-density lipoprotein receptor-related protein (LRP)-5/6, this is followed by recruitment of Dishevelled. Dishevelled can inhibit glycogen synthase kinase (GSK-3β) activity. The non-canonical or calcium Wnt signaling pathway has two intracellular signaling cascades that consist of the Wnt/Ca2+pathway and the Wnt/planar cell polarity (PCP) pathway. In the Wnt/Ca2+pathway, Wnt protein binds to FZD receptors on the cell surface resulting in several cellular processes that can involve stimulation of heterotrimeric G proteins and increased intracellular Ca2+ release. Yet, the distinction between these pathways is sometimes not distinct and may involve non-canonical pathways, such as Wnt5a, that antagonize canonical pathways by leading to the degradation of β-catenin.Lef: Lymphoid enhancer-binding factor; Tcf: T cell factor.
